MNXR107183: acetyl-CoA:N-acetylneuraminate 7-O-acetyltransferase

Reaction: acetyl-CoA + N-acetylneuraminate = N-acetyl-7-O-acetylneuraminate + CoA
Mass and charge balanced.
EC numbers: 2.3.1.45 (N-acetylneuraminate 9-O-acetyltransferase)

The same reaction in each source database:
- KEGG R01807 (acetyl-CoA:N-acetylneuraminate 7-O-acetyltransferase): Acetyl-CoA + N-Acetylneuraminate <=> CoA + N-Acetyl-7-O-acetylneuraminate
- MetaCyc 2.3.1.45-RXN: N-acetylneuraminate + acetyl-CoA => N-acetyl-7-O-acetylneuraminate + coenzyme A
- ModelSEED rxn01319 (Acetyl-CoA:N-acetylneuraminate 7-O-acetyltransferase; N-acetylneuraminate 7(8)-O-acetyltransferase; N-acetylneuraminate 7,8-O-acetyltransferase; N-acetylneuraminate 7-O(or 9-O)-acetyltransferase; N-acetylneuraminate O7-(or O9-)acetyltransferase; R01807; acetyl-CoA:N-acetylneuraminate 7-O(or 9-O)-acetyltransferase; acetyl-CoA:N-acetylneuraminate-7- and/or 8-O-acetyltransferase; acetyl-CoA:N-acetylneuraminate-7- or 8-O-acetyltransferase; acetyl-CoA:N-acetylneuraminate-9(7)-O-acetyltransferase; acetyl-CoA:N-acetylneuraminate-9(or 7)-O-acetyltransferase; glycoprotein 7(9)-O-acetyltransferase; sialate O-acetyltransferase): Acetyl-CoA + Neu5Ac = CoA + N-Acetyl-7-O-acetylneuraminate
- ModelSEED rxn17475 (N-acetylneuraminate 7,8-O-acetyltransferase; 2.3.1.45-RXN.c; Acetyl-CoA:N-acetylneuraminate 7-O-acetyltransferase; N-acetylneuraminate 7(8)-O-acetyltransferase; N-acetylneuraminate 7-O(or 9-O)-acetyltransferase; N-acetylneuraminate O7-(or O9-)acetyltransferase; acetyl-CoA:N-acetylneuraminate 7-O(or 9-O)-acetyltransferase; acetyl-CoA:N-acetylneuraminate-7- and/or 8-O-acetyltransferase; acetyl-CoA:N-acetylneuraminate-7- or 8-O-acetyltransferase; acetyl-CoA:N-acetylneuraminate-9(7)-O-acetyltransferase; acetyl-CoA:N-acetylneuraminate-9(or 7)-O-acetyltransferase; glycoprotein 7(9)-O-acetyltransferase; sialate O-acetyltransferase): Acetyl-CoA + Neu5Ac = CoA + N-Acetyl-7-O-acetylneuraminate
